# 5alpha-Pregn-2-en-20-one
KEGG compound C15420

Properties
- Formula: C21H32O
- Exact mass: 300.2453
- Mol weight: 300.4782

Cross-references
- PubChem: 17396417
- ChEBI: 79921
- NIKKAJI: J2.794.415I
